Signed pathway graph from Reactome. Organism: Homo sapiens.

- GP IV : Collagen IV complex is a complex of CD36

Genes (1): CD36

Pathway: Collagen adhesion via Gp IV